Organism: Haemophilus influenzae (strain PittGG)

Sub-pathway: L-threonine from L-aspartate
Step 4 of 5: Homoserine kinase, gene thrB (CGSHiGG_02990), UniProt A5UFQ1, EC 2.7.1.39
  L-homoserine + ATP = O-phospho-L-homoserine + ADP + H(+) [RHEA:13985]
  Location: Cytoplasm
  Function: Catalyzes the ATP-dependent phosphorylation of L-homoserine to L-homoserine phosphate.
  Evidence for the pathway: by sequence model

Pathway: L-threonine biosynthesis (amino-acid biosynthesis) in Haemophilus influenzae (strain PittGG).
